Pathway figure: A schematic for NR1B2/LAST1 and LATS2/YAP/EMT pathway
Paper: NR1B2 suppress kidney renal clear cell carcinoma (KIRC) progression by regulation of LATS 1/2-YAP signaling. Lei Yin, et al. J Exp Clin Cancer Res. 2019;38:343. PMC6686564, F7
